Pentose phosphate pathway in Parvibaculum lavamentivorans (strain DS-1 / DSM 13023 / NCIMB 13966)

Class: Carbohydrate degradation

Sub-pathway: D-ribose 5-phosphate from D-ribulose 5-phosphate (non-oxidative stage)
Step 1 of 1: Ribose-5-phosphate isomerase A, gene rpiA (Plav_1094), UniProt A7HS32, EC 5.3.1.6
  aldehydo-D-ribose 5-phosphate = D-ribulose 5-phosphate [RHEA:14657]
  Function: Catalyzes the reversible conversion of ribose-5-phosphate to ribulose 5-phosphate.
  Evidence for the pathway: by sequence model

Sub-pathway: D-glyceraldehyde 3-phosphate and beta-D-fructose 6-phosphate from D-ribose 5-phosphate and D-xylulose 5-phosphate (non-oxidative stage)
Step 2 of 3: Transaldolase, gene tal (Plav_1459), UniProt A7HT46, EC 2.2.1.2
  D-sedoheptulose 7-phosphate + D-glyceraldehyde 3-phosphate = D-erythrose 4-phosphate + beta-D-fructose 6-phosphate [RHEA:17053]
  Location: Cytoplasm
  Evidence for the pathway: by sequence model
